# ATG9B
Organism: Homo sapiens
Identifier: Q674R7
Protein name: Autophagy-related protein 9B

Regulation collected from pathway and interaction resources:
Signalling regulators without a cited paper, each activates ATG9B: ATG13, SH3GLB1, SUPT20HL1 [KEGG]

Intercellular roles and location: intracellular, peripheral, transmembrane